COF1 (SGD:S000003973)
Organism: Saccharomyces cerevisiae S288C
Type: Gene Ontology causal activity model

Annotated activities:
- COF1 has actin filament binding [direct assay: PMID 8421056]
- COF1 acts in actin filament severing [direct assay: PMID 14680631]
- COF1 acts in actin filament depolymerization [direct assay: PMID 8421056]
- COF1 acts in actin filament organization [direct assay: PMID 16569665]
- COF1 acts in Golgi to plasma membrane protein transport [mutant phenotype: PMID 22553351]
- COF1 acts in endocytosis [mutant phenotype: PMID 22553351]
Other statements:
- COF1 (located in actin cortical patch) [direct assay: PMID 8163554]
- COF1 (located in plasma membrane) [high throughput direct assay: PMID 16622836]